Protein lipoylation via endogenous pathway in Rhizobium johnstonii (strain DSM 114642 / LMG 32736 / 3841) (Rhizobium leguminosarum bv. viciae)

Class: Protein modification

Sub-pathway: protein N(6)-(lipoyl)lysine from octanoyl-[acyl-carrier-protein]
Step 1 of 2: Octanoyltransferase, gene lipB (RL2555), UniProt Q1MG80, EC 2.3.1.181
  octanoyl-[ACP] + L-lysyl-[protein] = N(6)-octanoyl-L-lysyl-[protein] + holo-[ACP] + H(+) [RHEA:17665]
  Location: Cytoplasm
  Function: Catalyzes the transfer of endogenously produced octanoic acid from octanoyl-acyl-carrier-protein onto the lipoyl domains of lipoate-dependent enzymes. Lipoyl-ACP can also act as a substrate although octanoyl-ACP is likely to be the physiological substrate.
  Evidence for the pathway: by sequence model
Step 2 of 2: Lipoyl synthase, gene lipA (RL2249), UniProt Q1MH26, EC 2.8.1.8
  [[Fe-S] cluster scaffold protein carrying a second [4Fe-4S](2+) cluster] + N(6)-octanoyl-L-lysyl-[protein] + 2 oxidized [2Fe-2S]-[ferredoxin] + 2 S-adenosyl-L-methionine + 4 H(+) = [[Fe-S] cluster scaffold protein] + N(6)-[(R)-dihydrolipoyl]-L-lysyl-[protein] + 4 Fe(3+) + 2 hydrogen sulfide + 2 5'-deoxyadenosine + 2 L-methionine + 2 reduced [2Fe-2S]-[ferredoxin] [RHEA:16585]
  Cofactors: [4Fe-4S] cluster
  Location: Cytoplasm
  Function: Catalyzes the radical-mediated insertion of two sulfur atoms into the C-6 and C-8 positions of the octanoyl moiety bound to the lipoyl domains of lipoate-dependent enzymes, thereby converting the octanoylated domains into lipoylated derivatives.
  Evidence for the pathway: by sequence model
